Recent progress in cGAS–STING agonist design and mechanisms of cancer immune modulation
Recent progress in cGAS–STING agonist design and mechanisms of cancer immune modulation. Liao Wang, et al. RSC Chem Biol. 2026 May 21;7(7). PMC13193615, F1

Activation of the cGAS–STING pathway in cancer cells (created with Biorender and Adobe Photoshop). Cytosolic double-stranded DNA (dsDNA) from damaged nuclei and mitochondria of tumour cells activates cGAS, leading to the production of cyclic GMP–AMP (cGAMP), which then binds to and activates STING on the endoplasmic reticulum. Activated STING translocates to the Golgi apparatus, recruits TBK1, and causes the phosphorylation of IRF3. Nuclear IRF3 stimulates the expression of IFN-I and pro-inflammatory cytokines, hence augmenting dendritic cell activation and the recruitment of cytotoxic T cells and NK cells in the tumour microenvironment

Automatic matches of the figure's words to Homo sapiens gene names (unchecked): CGAS, TBK1, IRF3
